# CYCS
Organism: Homo sapiens
Identifier: P99999
Protein name: Cytochrome c

Regulation collected from pathway and interaction resources:
- APAF1 (Apoptotic protease-activating factor 1) activates CYCS [BioGRID, Cui2007, HINT, HPRD, IntAct, KEGG, Macrophage, SPIKE, Wang; PMID 9267021, 10206961, 16271896, 12147322, 10329646, 10364241, 10393175, 10722681, 10940292, 11112785, 11753565, 9390557, 10578178, 16713569]
- BAX (Apoptosis regulator BAX) activates CYCS [ACSN, KEGG, KEGG-MEDICUS, Macrophage, SIGNOR, SPIKE, Wang; PMID 20709625, 9461218, 9843949, 10629050, 11326099, 12232790]
- COX4I2 (Cytochrome c oxidase subunit 4 isoform 2, mitochondrial) acts on CYCS [ACSN, BioGRID, HINT, HPRD; PMID 8194600, 10683230, 11737208, 1309738, 6088481, 2153405]
- BAK1 (Bcl-2 homologous antagonist/killer) activates CYCS [KEGG, KEGG-MEDICUS, Macrophage, SIGNOR, SPIKE; PMID 11447222, 11741880, 11175253, 11326099, 12232790]
- MYC (Myc proto-oncogene protein) activates CYCS [ACSN, SPIKE; PMID 12533512, 18046414, 17093053]
- BCL2 (Apoptosis regulator Bcl-2) inhibits CYCS [HPRD, KEGG, SPIKE, Wang; PMID 10622714, 16713569]
- BCL2L1 (Bcl-2-like protein 1) inhibits CYCS [BioGRID, Cui2007, HPRD, KEGG, MPPI, SPIKE, Wang; PMID 9192670, 16713569]
- BID (BH3-interacting domain death agonist) activates CYCS [Macrophage, SPIKE, Wang; PMID 9727491, 9873064]
- CASP9 (Caspase-9) activates CYCS [HPRD, KEGG, SPIKE, Wang; PMID 12147322, 16713569]
- GSK3B (Glycogen synthase kinase-3 beta) activates CYCS [SPIKE; PMID 15288510, 16288047]
- MLST8 (Target of rapamycin complex subunit LST8) activates CYCS [ACSN, Wang; PMID 12533512, 18046414]
- MTOR (Serine/threonine-protein kinase mTOR) activates CYCS [ACSN, Wang; PMID 12533512, 18046414]
- PPARGC1A (Peroxisome proliferator-activated receptor gamma coactivator 1-alpha) activates CYCS [ACSN, Wang; PMID 12533512, 18046414]
- RPTOR (Regulatory-associated protein of mTOR) activates CYCS [ACSN, Wang; PMID 12533512, 18046414]
- VDAC2 (Non-selective voltage-gated ion channel VDAC2) activates CYCS [HPRD, KEGG-MEDICUS, SPIKE; PMID 9615439, 16713569]
- YY1 (Transcriptional repressor protein YY1) activates CYCS [ACSN, Wang; PMID 12533512, 18046414]
- AKT1 (RAC-alpha serine/threonine-protein kinase) inhibits CYCS [PhosphoSite, SIGNOR; PMID 32781572]
- AKT2 (RAC-beta serine/threonine-protein kinase) inhibits CYCS [PhosphoSite, SIGNOR; PMID 32781572]
- AKT3 (RAC-gamma serine/threonine-protein kinase) inhibits CYCS [PhosphoSite, SIGNOR; PMID 32781572]
- BAD (Bcl2-associated agonist of cell death) activates CYCS [SPIKE; PMID 15725726]
- CASP2 (Caspase-2) activates CYCS [SPIKE; PMID 11832478]
- DAP3 (Small ribosomal subunit protein mS29) activates CYCS [SPIKE; PMID 11017876]
- E2F1 (Transcription factor E2F1) activates CYCS [SPIKE; PMID 18319725]
- E2F6 (Transcription factor E2F6) inhibits CYCS [SPIKE; PMID 18319725]
- GHITM (Growth hormone-inducible transmembrane protein) inhibits CYCS [SIGNOR; PMID 18417609]
- HSPB1 (Heat shock protein beta-1) inhibits CYCS [HPRD, SPIKE, Wang; PMID 10980706]
- NLRP1 (NACHT, LRR and PYD domains-containing protein 1) activates CYCS [SPIKE; PMID 11706994]
- PINK1 (Serine/threonine-protein kinase PINK1, mitochondrial) inhibits CYCS [SIGNOR; PMID 20012177]
- TP53AIP1 (p53-regulated apoptosis-inducing protein 1) activates CYCS [SPIKE; PMID 12019168]
- VDAC1 (Non-selective voltage-gated ion channel VDAC1) activates CYCS [KEGG-MEDICUS, SPIKE; PMID 16713569]
- Signalling regulators without a cited paper, each activates CYCS: AIFM1 [SPIKE]; CASP10 [Wang]; PPIF [KEGG]; SLC25A31, SLC25A4, SLC25A5, SLC25A6, SLC25A6+VDAC1, VDAC3 [KEGG-MEDICUS]
- Signalling regulators without a cited paper, each inhibits CYCS: GSN [Wang]; HTRA2, TRAP1 [KEGG, KEGG-MEDICUS]; PER1 [Cui2007, Wang]
- NRF1 (Nuclear respiratory factor 1) induces transcription of CYCS [ENCODE-proximal, ExTRI, NTNU.Curated; PMID 12533512, 16908542, 17099248, 17273866, 2166701, 24250222]
- CREB1 (Cyclic AMP-responsive element-binding protein 1) induces transcription of CYCS [ExTRI, NTNU.Curated; PMID 16908542, 18227154]
- AR (Androgen receptor) regulates transcription of CYCS [DoRothEA-reviews, DoRothEA confidence A; PMID 17721441]
- CTNNB1 (Catenin beta-1) represses transcription of CYCS [TFactS; PMID 12907606]
- ESRRA (Steroid hormone receptor ERR1) induces transcription of CYCS [ExTRI, NTNU.Curated; PMID 20561910]
- PPARGC1A (Peroxisome proliferator-activated receptor gamma coactivator 1-alpha) induces transcription of CYCS [SIGNOR; PMID 23021218]
- SP1 (Transcription factor Sp1) induces transcription of CYCS [ExTRI, NTNU.Curated; PMID 11279044]
- TCF7L2 (Transcription factor 7-like 2) represses transcription of CYCS [TFactS; PMID 12907606]
- Phosphorylation at Tyr47 by AKT3 [PhosphoSite, SIGNOR; PMID 32781572]; AKT1 [PhosphoSite, SIGNOR; PMID 32781572]; AKT2 [PhosphoSite, SIGNOR; PMID 32781572]
- Binding partners, no direction known: AGTPBP1 [HPRD, SPIKE; PMID 16713569]; CYB5A [HPRD, SPIKE; PMID 199233, 9760250, 16713569]; CYB5R1 [HPRD, SPIKE; PMID 9760250, 16713569]; CYB5R3 [HPRD, SPIKE; PMID 4403130, 16713569]; CYC1 [HPRD, SPIKE; PMID 6262312, 16713569]; FDX1 [HPRD, SPIKE; PMID 6270113, 16713569]; HSPA8 [HPRD, SPIKE; PMID 8663341, 16713569]; KRT40 [HINT, IntAct; PMID 25910212, 25416956]; NDOR1 [HPRD, SPIKE; PMID 10625700, 16713569]; SAFB [HPRD, SPIKE; PMID 11784858, 16713569]; SNCA [HPRD, SPIKE; PMID 10506125, 16713569]; TRAF6 [Lit-BM-17, SPIKE; PMID 17353931, 25241761, 17145710]; UQCRC1 [HPRD, SPIKE; PMID 6251869, 16713569]

Intercellular roles and location: intracellular
SIGNOR pathways: Alzheimer; COVID-19 Causal Network; Death Receptor Signaling; Mitochondrial Control of Apoptosis; Parkinson; SARS-COV APOPTOSIS
NetPath pathways: Advanced glycation end-products (AGE/RAGE); B cell receptor (BCR)